Sparc: innate immunity interactions
Curated in InnateDB. Organism: Mus musculus.

- COL5A1 interacts with Sparc (physical association). solid phase assay, PMID 2745554
- Cleavage reaction involving ELANE and Sparc (protein cleavage; Sparc as enzyme target, ELANE as enzyme). protease assay, PMID 1555584
- Complex of 3 interactors (physical association). protein cross-linking with a bifunctional reagent, epithelial cell, lens, PMID 18503049
- FN1 interacts with Sparc (physical association). solid phase assay, PMID 2745554
- PDGFB interacts with Sparc (physical association). anti bait coimmunoprecipitation, PMID 1311092; far western blotting, PMID 1311092
- PLAT interacts with Sparc (physical association). solid phase assay, PMID 2745554
- Sparc interacts with Ilk (physical association). anti bait coimmunoprecipitation, fibroblast, PMID 16115889
- Sparc interacts with Itgb1 (physical association). anti bait coimmunoprecipitation, epithelial cell, lens, PMID 18503049
- Sparc interacts with Lama1 (physical association). anti bait coimmunoprecipitation, epithelial cell, lens, PMID 16303962
- Sparc interacts with Vegfa (physical association). anti bait coimmunoprecipitation, eye, PMID 16453023
- THBS1 interacts with Sparc (physical association). solid phase assay, PMID 2745554
- VEGFA interacts with Sparc (physical association). far western blotting, PMID 9792673; anti bait coimmunoprecipitation, PMID 9792673